Ubiquinols (cpd28300) in ModelSEED biochemistry

formula C14H19O4R, charge 0; SMILES *C/C(C)=C/Cc1c(C)c(O)c(OC)c(OC)c1O

Synonyms: UQH2; a QH2; a dihydroubiquinone; a reduced ubiquinone

MetaCyc Ubiquinols

Formed in:
- ETF-Reduced + Ubiquinones <=> ETF-Oxidized + Ubiquinols (rxn17250, EC 1.5.5.1)
- beta-D-Glucose + Ubiquinones <=> Gluconolactone + Ubiquinols (rxn19778, EC 1.1.5.2)
- NADH + H+ + Ubiquinones <=> NAD + Ubiquinols (rxn20240, EC 1.6.5.-, 1.6.5.3)
- Ethanol + Ubiquinones <=> Acetaldehyde + Ubiquinols (rxn21330, EC 1.1.5.5)
- D-Proline + Ubiquinones <=> H+ + 1-Pyrroline-2-carboxylate + Ubiquinols (rxn21478, EC 1.4.5.-)
- H2O + Pyruvate + Ubiquinones <=> CO2 + Acetate + Ubiquinols (rxn21874, EC 1.2.5.1)
- H2O + Caffeine + Ubiquinones <=> 1,3,7-Trimethyluric acid + Ubiquinols (rxn21903, EC 1.17.5.2)
- S-Adenosyl-L-methionine + Demethylated-Ubiquinols <=> S-Adenosyl-homocysteine + H+ + Ubiquinols (rxn22118, EC 2.1.1.64)
- 2 H+ + 2 e- + Ubiquinones <=> Ubiquinols (rxn26153)
- Glycerol-3-phosphate + Ubiquinones <=> Glycerone-phosphate + Ubiquinols (rxn26180, EC 1.1.5.3)
- S-Dihydroorotate + Ubiquinones <=> Orotate + Ubiquinols (rxn26412, EC 1.3.5.2)
- Succinate + Ubiquinones <=> Fumarate + Ubiquinols (rxn27229, EC 1.3.5.1)
- NADH [inside] + H+ [inside] + Na+ [inside] + Ubiquinones [inside] <=> NAD [inside] + Na+ [outside] + Ubiquinols [inside] (rxn27363, EC 1.6.5.8, 7.2.1.1)
- NADH [inside] + 5 H+ [inside] + Ubiquinones [inside] <=> NAD [inside] + 4 H+ [outside] + Ubiquinols [inside] (rxn37688, EC 1.6.5.3, 7.1.1.2)
- L-Proline + Ubiquinones <=> H+ + 1-Pyrroline-5-carboxylate + Ubiquinols (rxn40862, EC 1.5.5.2)
- Ubiquinones + DSBBPROT-MONOMER <=> Ubiquinols + MONOMER0-4142 (rxn41568)
- D-Lactate + Ubiquinones <=> Pyruvate + Ubiquinols (rxn45887, EC 1.1.5.12)
- D-Glucose [outside] + Ubiquinones [inside] <=> Gluconolactone [outside] + Ubiquinols [inside] (rxn47695, EC 1.1.5.2)
- ETF-Reduced [inside] + Ubiquinones [outside] <=> ETF-Oxidized [inside] + Ubiquinols [outside] (rxn57681)
- Succinate [inside] + Ubiquinones [outside] <=> Fumarate [inside] + Ubiquinols [outside] (rxn58539)
- S-Dihydroorotate [inside] + Ubiquinones [outside] <=> Orotate [inside] + Ubiquinols [outside] (rxn58551)
- H2O [inside] + Pyruvate [inside] + Ubiquinones [outside] <=> CO2 [inside] + Acetate [inside] + Ubiquinols [outside] (rxn58580)
- Glycerol-3-phosphate [inside] + Ubiquinones [outside] <=> Glycerone-phosphate [inside] + Ubiquinols [outside] (rxn58605)
- L-Proline [inside] + Ubiquinones [outside] <=> H+ [inside] + 1-Pyrroline-5-carboxylate [inside] + Ubiquinols [outside] (rxn58631)
- D-Lactate [inside] + Ubiquinones [outside] <=> Pyruvate [inside] + Ubiquinols [outside] (rxn58645)
- NADH [inside] + H+ [inside] + 2 Na+ [inside] + Ubiquinones [inside] <=> NAD [inside] + 2 Na+ [outside] + Ubiquinols [inside] (rxn58772)
- NADH [inside] + H+ [inside] + Ubiquinones [outside] <=> NAD [inside] + Ubiquinols [outside] (rxn58774)
- ProtoporphyrinogenIX [inside] + 3 Ubiquinones [outside] <=> Protoporphyrin [inside] + 3 Ubiquinols [outside] (rxn58835)
- 2 H+ [inside] + 2 e- [outside] + Ubiquinones [outside] <=> Ubiquinols [outside] (rxn59155)
- 2 H+ [outside] + 2 e- [inside] + Ubiquinones [inside] <=> Ubiquinols [inside] (rxn59189)
- D-Fructose + Ubiquinones <=> 5-Dehydro-D-fructose + Ubiquinols (rxn59955)
Consumed in:
- 2 Cytochromes-C-Oxidized + Ubiquinols <=> 2 H+ + 2 Cytochromes-C-Reduced + Ubiquinones (rxn16999, EC 1.10.2.2)
- O2 + 2 Ubiquinols <=> 2 H2O + 2 Ubiquinones (rxn22798, EC 1.10.3.11)
- Oxidized-Ferroproteins + Ubiquinols <=> 2 H+ + Reduced-Ferroproteins + Ubiquinones (rxn24208, EC 1.-.-.-)
- O2 [inside] + 4 H+ [inside] + 2 Ubiquinols [inside] <=> 2 H2O [inside] + 4 H+ [outside] + 2 Ubiquinones [inside] (rxn26291, EC 1.10.3.-, 7.1.1.g)
- H+ + Nitrate + Ubiquinols <=> H2O + Nitrite + Ubiquinones (rxn26381, EC 1.7.5.1, 1.7.99.4)
- H2O2 + Ubiquinols <=> 2 H2O + Ubiquinones (rxn43503)
- 3 H+ [inside] + Nitrate [inside] + Ubiquinols [inside] <=> H2O [inside] + 2 H+ [outside] + Nitrite [inside] + Ubiquinones [inside] (rxn44268)
- O2 [inside] + 5 H+ [inside] + 2 Ubiquinols [inside] <=> 2 H2O [inside] + 5 H+ [outside] + 2 Ubiquinones [inside] (rxn44766)
- 2 Cytochromes-C-Oxidized [outside] + Ubiquinols [inside] <=> 2 H+ [inside] + 2 Cytochromes-C-Reduced [outside] + Ubiquinones [inside] (rxn48410)
- 2 Cytochromes-C-Oxidized [outside] + Ubiquinols [inside] <=> 2 H+ [outside] + 2 Cytochromes-C-Reduced [outside] + Ubiquinones [inside] (rxn57588)
- O2 [inside] + 2 Ubiquinols [outside] <=> 2 H2O [inside] + 2 Ubiquinones [outside] (rxn58014)
- Ubiquinols [inside] + 2 an oxidized cytochrome cm552 [outside] <=> 2 H+ [inside] + Ubiquinones [inside] + 2 a reduced cytochrome cm552 [outside] (rxn58194)
- 2 O2 [outside] + Ubiquinols [inside] <=> 2 H+ [inside] + 2 O2- [outside] + Ubiquinones [inside] (rxn58480)
- H+ [inside] + Nitrate [outside] + Ubiquinols [inside] <=> H2O [outside] + Nitrite [outside] + Ubiquinones [inside] (rxn58556)
- O2 [inside] + 8 H+ [inside] + 2 Ubiquinols [inside] <=> 2 H2O [inside] + 8 H+ [outside] + 2 Ubiquinones [inside] (rxn58653)
- H2O2 [outside] + Ubiquinols [inside] <=> 2 H2O [outside] + Ubiquinones [inside] (rxn58783)